Scopolamine
Mus musculus, Comparative Toxicogenomics Database, MeSH D012601

Scopolamine results in decreased expression of protein:
- Egr1, Fos, Jun (PMID 29133030)
- Bdnf, Gfap (PMID 22096544)
- Chrm1, Nfe2l2 (PMID 32001261)
- Mbp, Ntrk2 (PMID 29476728)
- Ache (PMID 22426032)
- Bcl2 (PMID 17120751)
- Il10 (PMID 31077737)
- Muc5ac (PMID 18357464)
- Nqo1 (PMID 26408985)

Scopolamine results in increased expression of protein:
- Ache, Il6 (PMID 31077737)
- Bax, Casp3 (PMID 17120751)
- Nos2, Ptgs2 (PMID 26408985)
- Hmox1 (PMID 32001261)
- Il1b (PMID 19426756)
- Tnf (PMID 19182383)

Scopolamine results in increased expression of mRNA:
- Ache, Bax, Casp3, Chrm1 (PMID 26434561)
- Il1b, Il6, Tnf (PMID 18357464)

Scopolamine results in decreased expression of mRNA:
- Bdnf, Gfap (PMID 22096544)
- Bcl2 (PMID 26434561)
- Syp (PMID 34371027)

Scopolamine results in increased activity of protein:
- Ache (PMID 15301936)
- Casp3 (PMID 34371027)
- Cat (PMID 27717698)

Scopolamine results in decreased activity of protein:
- Chat, Gsr (PMID 26408985)
- Cat (PMID 20673844)

Scopolamine affects the activity of protein:
- Ache (PMID 26434561)

Scopolamine results in decreased cleavage of protein:
- App (PMID 16423497)

Scopolamine results in decreased phosphorylation of protein:
- Creb1 (PMID 26408985)

Interactions in context:
- 7-fluoro-1,3-diphenylisoquinoline-1-amine inhibits the reaction [Scopolamine results in increased expression of ACHE protein] (PMID 32001261)
- acanthoside B inhibits the reaction [Scopolamine results in increased expression of ACHE protein] (PMID 31077737)
- ACHE affects the susceptibility to Scopolamine (PMID 18672024)
- ACHE protein results in increased susceptibility to Scopolamine (PMID 18533140)
- ajoene inhibits the reaction [Scopolamine results in increased activity of ACHE protein] (PMID 15301936)
- chong-myung-tang inhibits the reaction [Scopolamine results in increased activity of ACHE protein] (PMID 20673844)
- dihydroactinidiolide inhibits the reaction [Scopolamine results in increased activity of ACHE protein] (PMID 34371027)
- Donepezil inhibits the reaction [Scopolamine results in increased activity of ACHE protein] (PMID 34371027)
- mangiferin inhibits the reaction [Scopolamine results in decreased expression of ACHE protein] (PMID 22426032)
- Piracetam inhibits the reaction [Scopolamine results in increased activity of ACHE protein] (PMID 27717698)
- Plant Extracts affects the reaction [Scopolamine affects the activity of ACHE protein] (PMID 26434561)
- Plant Extracts inhibits the reaction [Scopolamine results in increased activity of ACHE protein] (PMID 27717698)
- Plant Extracts inhibits the reaction [Scopolamine results in increased expression of ACHE mRNA] (PMID 26434561)
- polygalacic acid inhibits the reaction [Scopolamine results in increased activity of ACHE protein] (PMID 26926176)
- protopanaxadiol inhibits the reaction [Scopolamine results in increased activity of ACHE protein] (PMID 29133030)
- Serotonin analog inhibits the reaction [Scopolamine results in increased activity of ACHE protein] (PMID 26408985)
- Tacrine inhibits the reaction [Scopolamine results in increased expression of ACHE protein] (PMID 31077737)
- [N(6)-(3-iodobenzyl)-5'-N-methylcarboxamidoadenosine binds to and results in increased activity of ADORA3 protein] which results in decreased susceptibility to Scopolamine (PMID 12672554)
- dihydroactinidiolide inhibits the reaction [Scopolamine results in increased expression of BAX protein] (PMID 34371027)
- Donepezil inhibits the reaction [Scopolamine results in increased expression of BAX protein] (PMID 34371027)
- Plant Extracts inhibits the reaction [Scopolamine results in increased expression of BAX mRNA] (PMID 26434561)
- dihydroactinidiolide inhibits the reaction [Scopolamine results in decreased expression of BCL2 protein] (PMID 34371027)
- Donepezil inhibits the reaction [Scopolamine results in decreased expression of BCL2 protein] (PMID 34371027)
- [acanthoside B co-treated with Scopolamine] results in increased expression of BDNF protein (PMID 31077737)
- Ashwagandha inhibits the reaction [Scopolamine results in decreased expression of BDNF mRNA] (PMID 22096544)
- Ashwagandha inhibits the reaction [Scopolamine results in decreased expression of BDNF protein] (PMID 22096544)
- dihydroactinidiolide inhibits the reaction [Scopolamine results in decreased expression of BDNF mRNA] (PMID 34371027)
- Donepezil inhibits the reaction [Scopolamine results in decreased expression of BDNF mRNA] (PMID 34371027)
- Melatonin inhibits the reaction [Scopolamine results in decreased expression of BDNF protein] (PMID 29476728)
- Plant Extracts inhibits the reaction [Scopolamine results in decreased expression of BDNF mRNA] (PMID 26434561)
- Serotonin analog inhibits the reaction [Scopolamine results in decreased expression of BDNF protein] (PMID 26408985)
- [Tacrine co-treated with Scopolamine] results in increased expression of BDNF protein (PMID 31077737)
- Tacrine inhibits the reaction [Scopolamine results in decreased expression of BDNF protein] (PMID 26408985)
- dihydroactinidiolide inhibits the reaction [Scopolamine results in increased activity of CASP3 protein] (PMID 34371027)
- Donepezil inhibits the reaction [Scopolamine results in increased activity of CASP3 protein] (PMID 34371027)
- Plant Extracts inhibits the reaction [Scopolamine results in increased expression of CASP3 mRNA] (PMID 26434561)
- acanthoside B inhibits the reaction [Scopolamine results in decreased activity of CAT protein] (PMID 31077737)
- chong-myung-tang inhibits the reaction [Scopolamine results in decreased activity of CAT protein] (PMID 20673844)
- dihydroactinidiolide inhibits the reaction [Scopolamine results in decreased activity of CAT protein] (PMID 34371027)
- Donepezil inhibits the reaction [Scopolamine results in decreased activity of CAT protein] (PMID 34371027)
- Piracetam inhibits the reaction [Scopolamine results in increased activity of CAT protein] (PMID 27717698)
- Plant Extracts inhibits the reaction [Scopolamine results in increased activity of CAT protein] (PMID 27717698)
- Tacrine inhibits the reaction [Scopolamine results in decreased activity of CAT protein] (PMID 31077737)
- protopanaxadiol inhibits the reaction [Scopolamine results in decreased activity of CHAT protein] (PMID 29133030)
- Serotonin analog inhibits the reaction [Scopolamine results in decreased activity of CHAT protein] (PMID 26408985)
- 7-fluoro-1,3-diphenylisoquinoline-1-amine inhibits the reaction [Scopolamine results in decreased expression of CHRM1 protein] (PMID 32001261)
- Plant Extracts inhibits the reaction [Scopolamine results in increased expression of CHRM1 mRNA] (PMID 26434561)
- CHRM4 protein results in increased susceptibility to Scopolamine (PMID 12729838)
- CHRM5 protein results in decreased susceptibility to Scopolamine (PMID 13679217)
- acanthoside B inhibits the reaction [Scopolamine results in decreased phosphorylation of CREB1 protein] (PMID 31077737)
- Serotonin analog inhibits the reaction [Scopolamine results in decreased phosphorylation of CREB1 protein] (PMID 26408985)
- Tacrine inhibits the reaction [Scopolamine results in decreased phosphorylation of CREB1 protein] (PMID 31077737)
- CSF2 protein results in decreased susceptibility to Scopolamine (PMID 8877002)
- IL1RN protein inhibits the reaction [CSF2 protein results in decreased susceptibility to Scopolamine] (PMID 8877002)
- Donepezil inhibits the reaction [Scopolamine results in decreased expression of EGR1 protein] (PMID 29133030)
- protopanaxadiol inhibits the reaction [Scopolamine results in decreased expression of EGR1 protein] (PMID 29133030)
- Donepezil inhibits the reaction [Scopolamine results in decreased expression of FOS protein] (PMID 29133030)
- protopanaxadiol inhibits the reaction [Scopolamine results in decreased expression of FOS protein] (PMID 29133030)
- Ashwagandha inhibits the reaction [Scopolamine results in decreased expression of GFAP mRNA] (PMID 22096544)
- Ashwagandha inhibits the reaction [Scopolamine results in decreased expression of GFAP protein] (PMID 22096544)
- withanone inhibits the reaction [Scopolamine results in decreased expression of GFAP protein] (PMID 22096544)
- Serotonin analog inhibits the reaction [Scopolamine results in decreased activity of GSR protein] (PMID 26408985)
- Tacrine inhibits the reaction [Scopolamine results in decreased activity of GSR protein] (PMID 26408985)
- 7-fluoro-1,3-diphenylisoquinoline-1-amine inhibits the reaction [Scopolamine results in increased expression of HMOX1 protein] (PMID 32001261)
- acanthoside B inhibits the reaction [Scopolamine results in decreased expression of IL10 protein] (PMID 31077737)
- polygalacic acid inhibits the reaction [Scopolamine results in decreased expression of IL10 protein] (PMID 26926176)
- Tacrine inhibits the reaction [Scopolamine results in decreased expression of IL10 protein] (PMID 31077737)
- IL1A protein results in decreased susceptibility to Scopolamine (PMID 8003924)
- acanthoside B inhibits the reaction [Scopolamine results in increased expression of IL1B protein] (PMID 31077737)
- polygalacic acid inhibits the reaction [Scopolamine results in increased expression of IL1B protein] (PMID 26926176)
- Tacrine inhibits the reaction [Scopolamine results in increased expression of IL1B protein] (PMID 31077737)
- timosaponin AIII inhibits the reaction [Scopolamine results in increased expression of IL1B protein] (PMID 19426756)
- acanthoside B inhibits the reaction [Scopolamine results in increased expression of IL6 protein] (PMID 31077737)
- Tacrine inhibits the reaction [Scopolamine results in increased expression of IL6 protein] (PMID 31077737)
- Donepezil inhibits the reaction [Scopolamine results in decreased expression of JUN protein] (PMID 29133030)
- protopanaxadiol inhibits the reaction [Scopolamine results in decreased expression of JUN protein] (PMID 29133030)
- Melatonin inhibits the reaction [Scopolamine results in decreased expression of MBP protein] (PMID 29476728)
- 7-fluoro-1,3-diphenylisoquinoline-1-amine inhibits the reaction [Scopolamine results in decreased expression of NFE2L2 protein] (PMID 32001261)
- NGF protein results in increased susceptibility to Scopolamine (PMID 1661212)
- acanthoside B inhibits the reaction [Scopolamine results in increased expression of NOS2 protein] (PMID 31077737)
- Serotonin analog inhibits the reaction [Scopolamine results in increased expression of NOS2 protein] (PMID 26408985)
- Tacrine inhibits the reaction [Scopolamine results in increased expression of NOS2 protein] (PMID 31077737)
- Serotonin analog inhibits the reaction [Scopolamine results in decreased expression of NQO1 protein] (PMID 26408985)
- [acanthoside B co-treated with Scopolamine] results in increased phosphorylation of NTRK2 protein (PMID 31077737)
- Melatonin inhibits the reaction [Scopolamine results in decreased expression of NTRK2 protein] (PMID 29476728)
- [Tacrine co-treated with Scopolamine] results in increased phosphorylation of NTRK2 protein (PMID 31077737)
- MR 2266 inhibits the reaction [PDYN protein modified form results in decreased susceptibility to Scopolamine] (PMID 7768285)
- PDYN protein modified form results in decreased susceptibility to Scopolamine (PMID 7768285)
- acanthoside B inhibits the reaction [Scopolamine results in increased expression of PTGS2 protein] (PMID 31077737)
- Serotonin analog inhibits the reaction [Scopolamine results in increased expression of PTGS2 protein] (PMID 26408985)
- Tacrine inhibits the reaction [Scopolamine results in increased expression of PTGS2 protein] (PMID 31077737)
- mangiferin inhibits the reaction [Scopolamine results in increased phosphorylation of and results in increased activity of RELA protein] (PMID 19182383)
- Scopolamine results in increased phosphorylation of and results in increased activity of RELA protein (PMID 19182383, 19426756)
- timosaponin AIII inhibits the reaction [Scopolamine results in increased phosphorylation of and results in increased activity of RELA protein] (PMID 19426756)
- [2-(4-morpholino)ethyl-1-phenylcyclohexane-1-carboxylate binds to and results in increased activity of SIGMAR1 protein] which results in decreased susceptibility to Scopolamine (PMID 12028363)
- [igmesine binds to and results in increased activity of SIGMAR1 protein] which results in decreased susceptibility to Scopolamine (PMID 12028363)
- dihydroactinidiolide inhibits the reaction [Scopolamine results in decreased expression of SYP mRNA] (PMID 34371027)
- Donepezil inhibits the reaction [Scopolamine results in decreased expression of SYP mRNA] (PMID 34371027)
- acanthoside B inhibits the reaction [Scopolamine results in increased expression of TNF protein] (PMID 31077737)
- mangiferin inhibits the reaction [Scopolamine results in increased expression of TNF protein] (PMID 19182383)
- Tacrine inhibits the reaction [Scopolamine results in increased expression of TNF protein] (PMID 31077737)
- timosaponin AIII inhibits the reaction [Scopolamine results in increased expression of TNF protein] (PMID 19426756)

Effects on cell and tissue processes:
- Donepezil inhibits the reaction [Scopolamine results in decreased acetylcholine biosynthetic process], in Hippocampus (PMID 29133030)
- protopanaxadiol inhibits the reaction [Scopolamine results in decreased acetylcholine biosynthetic process], in Hippocampus (PMID 29133030)
- Scopolamine results in decreased acetylcholine biosynthetic process, in Hippocampus (PMID 29133030)
- 7-fluoro-1,3-diphenylisoquinoline-1-amine inhibits the reaction [Scopolamine results in decreased acetylcholine receptor signaling pathway], in Prefrontal Cortex (PMID 32001261)
- Scopolamine results in decreased acetylcholine receptor signaling pathway, in Prefrontal Cortex (PMID 32001261)
- polygalacic acid inhibits the reaction [Scopolamine results in increased acetylcholinesterase activity], in Frontal Lobe, Hippocampus (PMID 26926176)
- Scopolamine results in increased acetylcholinesterase activity, in Frontal Lobe, Hippocampus (PMID 26926176)
- Scopolamine inhibits the reaction [Dizocilpine Maleate results in increased apoptotic process], in Cerebellum (PMID 19056468)
- 7-fluoro-1,3-diphenylisoquinoline-1-amine inhibits the reaction [Scopolamine results in decreased cell redox homeostasis], in Prefrontal Cortex (PMID 32001261)
- 7-fluoro-1,3-diphenylisoquinoline-1-amine inhibits the reaction [[Scopolamine results in decreased cell redox homeostasis] which results in decreased abundance of Sulfhydryl Compounds], in Prefrontal Cortex (PMID 32001261)
- Scopolamine results in decreased cell redox homeostasis, in Prefrontal Cortex (PMID 32001261)
- [Scopolamine results in decreased cell redox homeostasis] which results in decreased abundance of Sulfhydryl Compounds, in Prefrontal Cortex (PMID 32001261)
- Scopolamine results in decreased cognition (PMID 29133030)
- dihydroactinidiolide inhibits the reaction [[Scopolamine affects detection of oxidative stress] which results in increased abundance of Nitrites], in Brain (PMID 34371027)
- dihydroactinidiolide inhibits the reaction [[Scopolamine affects detection of oxidative stress] which results in increased abundance of Thiobarbituric Acid Reactive Substances], in Brain (PMID 34371027)
- dihydroactinidiolide inhibits the reaction [[Scopolamine affects detection of oxidative stress] which results in increased protein oxidation], in Brain (PMID 34371027)
- Donepezil inhibits the reaction [[Scopolamine affects detection of oxidative stress] which results in increased abundance of Nitrites], in Brain (PMID 34371027)
- Donepezil inhibits the reaction [[Scopolamine affects detection of oxidative stress] which results in increased abundance of Thiobarbituric Acid Reactive Substances], in Brain (PMID 34371027)
- Donepezil inhibits the reaction [[Scopolamine affects detection of oxidative stress] which results in increased protein oxidation], in Brain (PMID 34371027)
- Scopolamine affects detection of oxidative stress, in Brain (PMID 34371027)
- [Scopolamine affects detection of oxidative stress] which results in increased abundance of Nitrites, in Brain (PMID 34371027)
- [Scopolamine affects detection of oxidative stress] which results in increased abundance of Thiobarbituric Acid Reactive Substances, in Brain (PMID 34371027)
- [Scopolamine affects detection of oxidative stress] which results in increased protein oxidation, in Brain (PMID 34371027)
- Piracetam inhibits the reaction [Scopolamine results in increased glutathione biosynthetic process], in Cerebral Cortex (PMID 27717698)
- Piracetam inhibits the reaction [Scopolamine results in increased glutathione biosynthetic process], in Hippocampus (PMID 27717698)
- Plant Extracts inhibits the reaction [Scopolamine results in increased glutathione biosynthetic process], in Cerebral Cortex (PMID 27717698)
- Plant Extracts inhibits the reaction [Scopolamine results in increased glutathione biosynthetic process], in Hippocampus (PMID 27717698)
- Scopolamine results in decreased glutathione biosynthetic process, in Brain (PMID 26408985)
- Scopolamine results in decreased glutathione biosynthetic process, in Hippocampus (PMID 27717698)
- Scopolamine results in decreased glutathione biosynthetic process, in Cerebral Cortex (PMID 27717698)
- Serotonin analog inhibits the reaction [Scopolamine results in decreased glutathione biosynthetic process], in Brain (PMID 26408985)
- Tacrine inhibits the reaction [Scopolamine results in decreased glutathione biosynthetic process], in Brain (PMID 26408985)
- dihydroactinidiolide inhibits the reaction [[Scopolamine affects glutathione metabolic process] which results in decreased abundance of Glutathione], in Brain (PMID 34371027)
- Donepezil inhibits the reaction [[Scopolamine affects glutathione metabolic process] which results in decreased abundance of Glutathione], in Brain (PMID 34371027)
- Scopolamine affects glutathione metabolic process, in Brain (PMID 34371027)
- [Scopolamine affects glutathione metabolic process] which results in decreased abundance of Glutathione, in Brain (PMID 34371027)
- acanthoside B inhibits the reaction [Scopolamine results in decreased glutathione peroxidase activity], in Hippocampus (PMID 31077737)
- Scopolamine results in decreased glutathione peroxidase activity, in Brain (PMID 26408985)
- Scopolamine results in decreased glutathione peroxidase activity, in Hippocampus (PMID 31077737)
- Serotonin analog inhibits the reaction [Scopolamine results in decreased glutathione peroxidase activity], in Brain (PMID 26408985)
- Tacrine inhibits the reaction [Scopolamine results in decreased glutathione peroxidase activity], in Brain (PMID 26408985)
- Tacrine inhibits the reaction [Scopolamine results in decreased glutathione peroxidase activity], in Hippocampus (PMID 31077737)
- 7-fluoro-1,3-diphenylisoquinoline-1-amine inhibits the reaction [Scopolamine results in increased L-ascorbic acid metabolic process], in Prefrontal Cortex (PMID 32001261)
- 7-fluoro-1,3-diphenylisoquinoline-1-amine inhibits the reaction [[Scopolamine results in increased L-ascorbic acid metabolic process] which results in decreased abundance of Ascorbic Acid], in Prefrontal Cortex (PMID 32001261)
- Scopolamine results in increased L-ascorbic acid metabolic process, in Prefrontal Cortex (PMID 32001261)
- [Scopolamine results in increased L-ascorbic acid metabolic process] which results in decreased abundance of Ascorbic Acid, in Prefrontal Cortex (PMID 32001261)
- dihydroactinidiolide inhibits the reaction [Scopolamine affects learning] (PMID 34371027)
- Donepezil inhibits the reaction [Scopolamine affects learning] (PMID 34371027)
- Scopolamine affects learning (PMID 34371027)
- acanthoside B affects the reaction [Scopolamine affects learning or memory] (PMID 31077737)
- Scopolamine affects learning or memory (PMID 31077737)
- Tacrine affects the reaction [Scopolamine affects learning or memory] (PMID 31077737)
- acanthoside B inhibits the reaction [[Scopolamine results in increased lipid catabolic process] which results in increased abundance of Malondialdehyde], in Hippocampus (PMID 31077737)
- Donepezil inhibits the reaction [Scopolamine results in increased lipid catabolic process], in Hippocampus (PMID 29133030)
- Piracetam inhibits the reaction [Scopolamine results in increased lipid catabolic process], in Cerebral Cortex (PMID 27717698)
- Piracetam inhibits the reaction [Scopolamine results in increased lipid catabolic process], in Hippocampus (PMID 27717698)
- Plant Extracts inhibits the reaction [Scopolamine results in increased lipid catabolic process], in Cerebral Cortex (PMID 27717698)
- Plant Extracts inhibits the reaction [Scopolamine results in increased lipid catabolic process], in Hippocampus (PMID 27717698)
- protopanaxadiol inhibits the reaction [Scopolamine results in increased lipid catabolic process], in Hippocampus (PMID 29133030)
- Scopolamine results in increased lipid catabolic process, in Brain (PMID 26408985)
- Scopolamine results in increased lipid catabolic process, in Cerebral Cortex (PMID 27717698)
- Scopolamine results in increased lipid catabolic process, in Hippocampus (PMID 27717698, 29133030, 31077737)
- [Scopolamine results in increased lipid catabolic process] which results in increased abundance of Malondialdehyde, in Hippocampus (PMID 31077737)
- Serotonin analog inhibits the reaction [Scopolamine results in increased lipid catabolic process], in Brain (PMID 26408985)
- Tacrine inhibits the reaction [[Scopolamine results in increased lipid catabolic process] which results in increased abundance of Malondialdehyde], in Hippocampus (PMID 31077737)
- 7-fluoro-1,3-diphenylisoquinoline-1-amine inhibits the reaction [Scopolamine results in increased lipid oxidation], in Prefrontal Cortex (PMID 32001261)
- 7-fluoro-1,3-diphenylisoquinoline-1-amine inhibits the reaction [[Scopolamine results in increased lipid oxidation] which results in increased abundance of Thiobarbituric Acid Reactive Substances], in Prefrontal Cortex (PMID 32001261)
- Scopolamine results in increased lipid oxidation, in Prefrontal Cortex (PMID 32001261)
- [Scopolamine results in increased lipid oxidation] which results in increased abundance of Thiobarbituric Acid Reactive Substances, in Prefrontal Cortex (PMID 32001261)
- 7-fluoro-1,3-diphenylisoquinoline-1-amine inhibits the reaction [Scopolamine results in decreased long-term memory], in Brain (PMID 32001261)
- Scopolamine results in decreased long-term memory, in Brain (PMID 32001261)
- Plant Extracts inhibits the reaction [Scopolamine results in increased membrane lipid catabolic process], in Brain (PMID 21572646)
- Scopolamine results in increased membrane lipid catabolic process, in Brain (PMID 21572646)
- agomelatine inhibits the reaction [Scopolamine results in decreased memory] (PMID 25394903)
- agomelatine promotes the reaction [Ritanserin inhibits the reaction [Scopolamine results in decreased memory]] (PMID 25394903)
- dihydroactinidiolide inhibits the reaction [Scopolamine affects memory] (PMID 34371027)
- Donepezil inhibits the reaction [Scopolamine affects memory] (PMID 34371027)
- Donepezil inhibits the reaction [Scopolamine results in decreased memory] (PMID 29133030)
- polygalacic acid inhibits the reaction [Scopolamine results in decreased memory] (PMID 26926176)
- protopanaxadiol inhibits the reaction [Scopolamine results in decreased memory] (PMID 29133030)
- Ritanserin inhibits the reaction [Scopolamine results in decreased memory] (PMID 25394903)
- Ritanserin promotes the reaction [agomelatine inhibits the reaction [Scopolamine results in decreased memory]] (PMID 25394903)
- Scopolamine affects memory (PMID 34371027)
- Scopolamine results in decreased memory (PMID 25394903, 26926176, 29133030)
- polygalacic acid inhibits the reaction [Scopolamine results in increased negative regulation of superoxide dismutase activity], in Brain (PMID 26926176)
- Galantamine inhibits the reaction [Scopolamine results in decreased neuron projection development], in Neurons, Cell Line, Tumor (PMID 27346436)
- intybin inhibits the reaction [Scopolamine results in decreased neuron projection development], in Neurons, Cell Line, Tumor (PMID 27346436)
- Scopolamine results in decreased neuron projection development, in Neurons, Cell Line, Tumor (PMID 27346436)
- Tretinoin inhibits the reaction [Scopolamine results in decreased neuron projection development], in Neurons, Cell Line, Tumor (PMID 27346436)
- 7-fluoro-1,3-diphenylisoquinoline-1-amine inhibits the reaction [Scopolamine results in increased positive regulation of reactive oxygen species biosynthetic process], in Prefrontal Cortex (PMID 32001261)
- Scopolamine results in increased positive regulation of reactive oxygen species biosynthetic process, in Prefrontal Cortex (PMID 32001261)
- Scopolamine results in increased reactive oxygen species biosynthetic process, in Brain (PMID 26408985)
- Serotonin analog inhibits the reaction [Scopolamine results in increased reactive oxygen species biosynthetic process], in Brain (PMID 26408985)
- Plant Extracts inhibits the reaction [Scopolamine results in increased response to oxidative stress], in Brain (PMID 21572646)
- Scopolamine results in increased response to oxidative stress, in Brain (PMID 21572646)
- 7-fluoro-1,3-diphenylisoquinoline-1-amine inhibits the reaction [Scopolamine results in decreased short-term memory], in Brain (PMID 32001261)
- Scopolamine results in decreased short-term memory, in Brain (PMID 32001261)
- acanthoside B inhibits the reaction [Scopolamine results in decreased superoxide dismutase activity], in Hippocampus (PMID 31077737)
- dihydroactinidiolide inhibits the reaction [Scopolamine results in decreased superoxide dismutase activity], in Brain (PMID 34371027)
- Donepezil inhibits the reaction [Scopolamine results in decreased superoxide dismutase activity], in Hippocampus (PMID 29133030)
- Donepezil inhibits the reaction [Scopolamine results in decreased superoxide dismutase activity], in Brain (PMID 34371027)
- protopanaxadiol inhibits the reaction [Scopolamine results in decreased superoxide dismutase activity], in Hippocampus (PMID 29133030)
- Scopolamine results in decreased superoxide dismutase activity, in Hippocampus (PMID 29133030, 31077737)
- Scopolamine results in decreased superoxide dismutase activity, in Brain (PMID 34371027)
- Tacrine inhibits the reaction [Scopolamine results in decreased superoxide dismutase activity], in Hippocampus (PMID 31077737)
